Oxyresveratrol Modulates Genes Associated with Apoptosis, Cell Cycle Control and DNA Repair in MCF-7 Cells
Oxyresveratrol Modulates Genes Associated with Apoptosis, Cell Cycle Control and DNA Repair in MCF-7 Cells. Sarayut Radapong, et al. Front Pharmacol. 2021;12:694562. PMC8294160, F4

Cell cycle control pathway integrating expression data for MCF-7 cells treated with 100µM OXY for 24 h. Genes labelled in green are up regulated and in red are down regulated.

Possible Homo sapiens genes, matched automatically to the figure's text: MOS, GEM, STOM
